Possible Homo sapiens genes, matched automatically to the figure's text: AHR, PPARA, DEFB103B, DEFB4A, FOLH1, SH2B1, FOLH1B, PTPRVP, SPESP1, APRT, MFAP1

Caption: Commensals exert anti-colonization effects against pathogenic microbes. Skin commensals maintain homeostasis through both chemical and physical mechanisms. Commensal skin microbes secrete multiple antimicrobial factors, including PSMs, ESP, lugdunin, lantibiotics, cutimycin, hominicin, 6-TG, AMPs, SCFAs, bacteriocin Nisin J, acidicin and lactic acid, and additionally induce keratinocyte-derived hBDs, all of which contribute to the inhibition of pathogenic bacterial growth. These antimicrobial actions are further regulated through QS pathways, where AIPs from CoNS interfere with S. aureus agr signaling to reduce virulence. In addition to antimicrobial and QS-based interactions, commensals support the physical and chemical components of the skin barrier. SCFAs from C. acnes activate PPARα signaling to enhance lipid synthesis in keratinocytes. AHR signaling triggered by commensals aids in barrier recovery. S. epidermidis also boosts ceramide production via sphingomyelinase secretion, reinforcing the stratum corneum and reducing water loss. Created with BioRender.com. AIP autoinducing peptide, AMP antimicrobial peptide, SCFA short-chain fatty acids, TEWL transepidermal water loss, AHR aryl hydrocarbon receptor, PSM phenol-soluble modulin, ESP excretory secretory products, 6-TG 6-thioguanine, S. epidermidis Staphylococcus epidermidis
Paper: Dynamic remodeling of skin microbiota during healthy homeostatic and wound repair conditions. Hailv Ye, et al. Front Microbiol. 2026 Feb 19;17(NA). PMC12960600, F2
Pathway figure: Commensals exert anti-colonization effects against pathogenic microbes
